Ccl9: innate immunity interactions
Curated in InnateDB. Organism: Mus musculus.

- Rela physically associates with Ccl9 promoter (physical association; Ccl9 DNA). chromatin immunoprecipitation assay, mast cell, liver, PMID 18772140